MNXR168358: reaction in the MetaNetX namespace

Reaction: 1,2-dioctanoyl-sn-glycero-3-phospho-(1D-myo-inositol-3,4,5-trisphosphate) + H2O = 1,2-dioctanoyl-sn-glycero-3-phospho-(1D-myo-inositol-4,5-bisphosphate) + phosphate
Mass and charge balanced.
Compounds:
- 1,2-dioctanoyl-sn-glycero-3-phospho-(1D-myo-inositol-3,4,5-trisphosphate) (MNXM146035; chebi:83416), C25H43O22P4, charge -7, SMILES CCCCCCCC(=O)OC[C@H](COP(=O)([O-])O[C@H]1[C@H](O)[C@@H](OP(=O)([O-])[O-])[C@H](OP(=O)([O-])[O-])[C@@H](OP(=O)([O-])[O-])[C@H]1O)OC(=O)CCCCCCC
- H2O (WATER; mnx:WATER), H2O, charge 0, SMILES [H]O[H]
- 1,2-dioctanoyl-sn-glycero-3-phospho-(1D-myo-inositol-4,5-bisphosphate) (MNXM146758; chebi:83419), C25H44O19P3, charge -5, SMILES CCCCCCCC(=O)OC[C@H](COP(=O)([O-])O[C@@H]1[C@H](O)[C@H](O)[C@@H](OP(=O)([O-])[O-])[C@H](OP(=O)([O-])[O-])[C@H]1O)OC(=O)CCCCCCC
- phosphate (MNXM9; chebi:43474), HO4P, charge -2, SMILES [H]OP(=O)([O-])[O-]

The same reaction in each source database:
- Rhea 43552: 1,2-dioctanoyl-sn-glycero-3-phospho-(1D-myo-inositol-3,4,5-trisphosphate) + H2O = 1,2-dioctanoyl-sn-glycero-3-phospho-(1D-myo-inositol-4,5-bisphosphate) + phosphate
